PKMYT1: pathway-derived functional interactions
Reactome functional interaction network. Organism: Homo sapiens.

- PKMYT1 acts on [catalysis] CCNA2, CCNB1, CCNB2, CDK1.
- PKMYT1 is acted on by [catalysis] PLK1.